Salb-GEM: Folate Metabolism
Organism: Streptomyces albus J1074
10 reactions and 19 genes.
The model file names no subsystems; reactions are grouped by the subsystem or pathway that their identifiers have in BiGG, VMH, KEGG or MetaCyc, so a group may be only a fragment of its pathway.

1. alkaline phosphatase (Dihydroneopterin), EC 3.1.3.1
   2-Amino-4-hydroxy-6-(erythro-1,2,3-trihydroxypropyl)dihydropteridine triphosphate + 3 H2O => Dihydroneopterin + 2 H+ + 3 Phosphate  (cytoplasm)
   Genes: XNR_0875 or XNR_4811 or XNR_5542
   Note: Included by getModelFromHomology

2. Glycolaldehyde dehydrogenase, EC 1.2.1.21
   Glycolaldehyde + H2O + NAD+ => Glycolate + 2 H+ + NADH  (cytoplasm)
   Genes: XNR_0363 or XNR_1178 or XNR_5220
   Note: Included from gap-filling with RAVEN

3. 5-Formyltetrahydrofolate cyclo-ligase, EC 6.3.3.2
   5-Formyltetrahydrofolate + ATP => ADP + 5,10-Methenyltetrahydrofolate + Phosphate  (cytoplasm)
   Genes: XNR_2130
   Note: Included by getModelFromHomology

4. methenyltetrahydrofolate cyclohydrolase, EC 3.5.4.9
   H2O + 5,10-Methenyltetrahydrofolate <=> 10-Formyltetrahydrofolate + H+  (cytoplasm)
   Genes: XNR_3872 or XNR_5257
   Note: Included by getModelFromHomology

5. formyltetrahydrofolate deformylase, EC 3.5.1.10
   10-Formyltetrahydrofolate + H2O => Formate + H+ + 5,6,7,8-Tetrahydrofolate  (cytoplasm)
   Genes: XNR_2252
   Note: Included by getModelFromHomology

6. Glycine Cleavage System, EC 1.4.4.2, 1.8.1.4, 2.1.2.10
   Glycine + NAD+ + 5,6,7,8-Tetrahydrofolate <=> CO2 + 5,10-Methylenetetrahydrofolate + NADH + Ammonium  (cytoplasm)
   Genes: (XNR_1360 and XNR_5466 and XNR_1359 and XNR_5676) or (XNR_1360 and XNR_5466 and XNR_1359 and XNR_0677) or XNR_4702 or (XNR_1360 and XNR_5466 and XNR_1359 and XNR_4014)
   Note: Included by getModelFromHomology

7. methylenetetrahydrofolate dehydrogenase (NADP), EC 1.5.1.5
   5,10-Methylenetetrahydrofolate + NADP+ <=> 5,10-Methenyltetrahydrofolate + NADPH  (cytoplasm)
   Genes: XNR_3872 or XNR_5257
   Note: Included by getModelFromHomology

8. Tetrahydrofolate aminomethyltransferase, EC 2.1.2.10
   H2O + 5,10-Methenyltetrahydrofolate => 5-Formyltetrahydrofolate + H+  (cytoplasm)
   Genes: XNR_1359
   Note: Included by getModelFromHomology

9. 5,10-methylenetetrahydrofolate reductase (NADH), EC 1.5.1.20
   2 H+ + 5,10-Methylenetetrahydrofolate + NADH => 5-Methyltetrahydrofolate + NAD+  (cytoplasm)
   Genes: XNR_4775
   Note: Included by getModelFromHomology

10. tetrahydrofolate synthase, EC 6.3.2.17
   ATP + L-Glutamate + 5,6,7,8-Tetrahydrofolate => ADP + Phosphate + THF-L-glutamate  (cytoplasm)
   Genes: XNR_4331
   Note: Included by getModelFromHomology

Genes: XNR_0875, XNR_4811, XNR_5542, XNR_2130, XNR_2252, XNR_1360, XNR_5466, XNR_1359, XNR_5676, XNR_0677, XNR_4702, XNR_4014, XNR_3872, XNR_5257, XNR_4775, XNR_4331, XNR_0363, XNR_1178, XNR_5220